hypothetical protein (PA1966)

Organism: Pseudomonas aeruginosa PAO1
Location: Cytoplasmic
General function: aromatic compound catabolic process
Specific function: 5-carboxymethyl-2-hydroxymuconate delta-isomerase activity